DNA repair map: M CC PHASE
Atlas of Cancer Signalling Network. Organism: Homo sapiens.

During the M phase separation of the chromosomes takes place. The DNA repair is normally less active during this stage. If DNA damage occurs at this phase, in majority of cases the cells are in mitotic catastrophe and committed to apoptosis. PMID:12297314 PMID:17604273 PMID:19342897 PMID:20144767 PMID:19758559 ======== References ========

Steps:
1. CyclinB1 gene [Nucleus] => CyclinB1 mRNA [Nucleus] (transcription; catalysed by E2F1 [Nucleus])
2. CyclinB1 mRNA [Nucleus] => CyclinB1 [Nucleus] (translation)
3. CDK1 [Nucleus] + CyclinB1 [Nucleus] => CDC2*/CycB (CDK1:CyclinB1) [Nucleus] (association)
4. CyclinB1 [Nucleus] => (degraded) (catalysed by APC1*/APC2*/APC3*/APC4*/APC5*/APC6*/APC7*/APC8*/APC9*/APC10*/APC11*/APC12/CDC20 (CDC20 {phosphorylated}:CyclinA1:APC2:APC10:APC3:APC11:APC4:APC12:APC1:APC7:APC6:APC5:APC8) [Nucleus], APC1*/APC2*/APC3*/APC4*/APC5*/APC6*/APC7*/APC8*/APC9*/APC10*/APC11*/APC12/CDH1 (E-Cadherin {phosphorylated}:APC8:APC12:APC5:APC2:APC6:APC10:APC3:APC7:APC11:APC4:APC1:APC9) [Nucleus])
5. CDC2*/CycB (CDK1:CyclinB1) [Nucleus] => CDC2*/CycB (CDK1 {phosphorylated at Y14/15}:CyclinB1) [Nucleus] (Wee1 phosphorylation of CDC2 keeps the complex inactive)
6. CDC2*/CycB (CDK1:CyclinB1) [Nucleus] => CDK1 [Nucleus] + CyclinB1 [Nucleus] (dissociation)
7. CDC2*/CycB (CDK1 {phosphorylated at Y14/15}:CyclinB1) [Nucleus] => CDC2*/CycB (CDK1 {phosphorylated at Y14/15, phosphorylated at T161}:CyclinB1) [Nucleus] (CAK phosphorylation of CDC2 is the first step toward complex activation)
8. CDC2*/CycB (CDK1 {phosphorylated at Y14/15, phosphorylated at T161}:CyclinB1) [Nucleus] => CDC2*/CycB (CDK1 {phosphorylated at T161}:CyclinB1) [Nucleus] (catalysed by CDC25B {phosphorylated at S353, active} [Nucleus], CDC25C {phosphorylated at S191, phosphorylated at S198, phosphorylated at S214, active} [Nucleus])
9. CDC2*/CycB (CDK1 {phosphorylated at Y14/15, phosphorylated at T161}:CyclinB1) [Nucleus] => CDC2*/CycB (CDK1 {phosphorylated at Y14/15}:CyclinB1) [Nucleus] (catalysed by CDC14A [Nucleus])
10. APC1*/APC2*/APC3*/APC4*/APC5*/APC6*/APC7*/APC8*/APC9*/APC10*/APC11*/APC12/CDH1 (E-Cadherin:APC2:APC1:APC3:APC4:APC5:APC6:APC7:APC8:APC12:APC11:APC10:APC9) [Nucleus] => APC1*/APC2*/APC3*/APC4*/APC5*/APC6*/APC7*/APC8*/APC9*/APC10*/APC11*/APC12/CDH1 (E-Cadherin {phosphorylated}:APC8:APC12:APC5:APC2:APC6:APC10:APC3:APC7:APC11:APC4:APC1:APC9) [Nucleus] (catalysed by CDC2*/CycB (CDK1 {phosphorylated at T161}:CyclinB1) [Nucleus], CDK2/CycA (CDK2 {phosphorylated at T160}:CyclinA1) {active} [Nucleus], PLK1 {phosphorylated, active} [Nucleus]; inhibited by EMI1 [Nucleus])
11. APC1*/APC2*/APC3*/APC4*/APC5*/APC6*/APC7*/APC8*/APC9*/APC10*/APC11*/APC12/CDC20 (CDC20:APC2:APC1:APC3:APC4:APC5:APC6:APC7:APC8:APC12:APC11:APC10) [Nucleus] => APC1*/APC2*/APC3*/APC4*/APC5*/APC6*/APC7*/APC8*/APC9*/APC10*/APC11*/APC12/CDC20 (CDC20 {phosphorylated}:CyclinA1:APC2:APC10:APC3:APC11:APC4:APC12:APC1:APC7:APC6:APC5:APC8) [Nucleus] (catalysed by CDC2*/CycB (CDK1 {phosphorylated at T161}:CyclinB1) [Nucleus], PLK1 {phosphorylated, active} [Nucleus]; inhibited by EMI1 [Nucleus])
12. CDC2*/CycB (CDK1 {phosphorylated at T161}:CyclinB1) [Nucleus] => CDC2*/CycB (CDK1 {phosphorylated at T161, phosphorylated}:CyclinB1) [Nucleus] (catalysed by PKMYT1 {active} [Nucleus])
13. EMI1 [Nucleus] => EMI1 {phosphorylated} [Nucleus] (catalysed by CDC2*/CycB (CDK1 {phosphorylated at T161}:CyclinB1) [Nucleus], PLK1 {phosphorylated, active} [Nucleus])
14. M phase [Nucleus] => G1 phase [Nucleus] (several steps; inhibited by APC1*/APC2*/APC3*/APC4*/APC5*/APC6*/APC7*/APC8*/APC9*/APC10*/APC11*/APC12/BUB1/BUB3/BUBR1*/CDC20/MAD1/MAD2 (CDC20:MAD2:BUB3:BUBR1 {active}:MAD1 {phosphorylated}:BUB1 {phosphorylated}:APC4:APC7:APC8:APC12:APC5:APC2:APC6:APC3:APC1:APC9:APC10:APC11) [Nucleus]; catalysed by APC1*/APC2*/APC3*/APC4*/APC5*/APC6*/APC7*/APC8*/APC9*/APC10*/APC11*/APC12/CDC20 (CDC20 {phosphorylated}:CyclinA1:APC2:APC10:APC3:APC11:APC4:APC12:APC1:APC7:APC6:APC5:APC8) [Nucleus], APC1*/APC2*/APC3*/APC4*/APC5*/APC6*/APC7*/APC8*/APC9*/APC10*/APC11*/APC12/CDH1 (E-Cadherin {phosphorylated}:APC8:APC12:APC5:APC2:APC6:APC10:APC3:APC7:APC11:APC4:APC1:APC9) [Nucleus], Chromosome segregation [Nucleus], PARP3 [Nucleus], TNKS1 [Nucleus]; requires Repaired_DNA gene [Nucleus]; By CDC20/APC complex: M to G1 transition By Mitotic checkpoint complex: Spindle checkpoint PARP3 activated spindle checkpoint Tankyrase activated spindle checkpoint; PMID 21270334, 23197039)
15. CyclinA1 [Nucleus] => (degraded) (catalysed by APC1*/APC2*/APC3*/APC4*/APC5*/APC6*/APC7*/APC8*/APC9*/APC10*/APC11*/APC12/CDH1 (E-Cadherin {phosphorylated}:APC8:APC12:APC5:APC2:APC6:APC10:APC3:APC7:APC11:APC4:APC1:APC9) [Nucleus], APC1*/APC2*/APC3*/APC4*/APC5*/APC6*/APC7*/APC8*/APC9*/APC10*/APC11*/APC12/CDC20 (CDC20 {phosphorylated}:CyclinA1:APC2:APC10:APC3:APC11:APC4:APC12:APC1:APC7:APC6:APC5:APC8) [Nucleus])
16. APC1*/APC2*/APC3*/APC4*/APC5*/APC6*/APC7*/APC8*/APC9*/APC10*/APC11*/APC12/CDH1 (E-Cadherin {phosphorylated}:APC8:APC12:APC5:APC2:APC6:APC10:APC3:APC7:APC11:APC4:APC1:APC9) [Nucleus] => APC1*/APC2*/APC3*/APC4*/APC5*/APC6*/APC7*/APC8*/APC9*/APC10*/APC11*/APC12/CDH1 (E-Cadherin:APC2:APC1:APC3:APC4:APC5:APC6:APC7:APC8:APC12:APC11:APC10:APC9) [Nucleus] (catalysed by CDC14A [Nucleus])
17. APC1*/APC2*/APC3*/APC4*/APC5*/APC6*/APC7*/APC8*/APC9*/APC10*/APC11*/APC12/CDH1 (E-Cadherin:APC2:APC1:APC3:APC4:APC5:APC6:APC7:APC8:APC12:APC11:APC10:APC9) [Nucleus] => E-Cadherin [Nucleus] + APC1*/APC2*/APC3*/APC4*/APC5*/APC6*/APC7*/APC8*/APC9*/APC10*/APC11*/APC12 (APC1:APC3:APC4:APC5:APC6:APC7:APC12:APC11:APC10:APC2:APC8) [Nucleus] (dissociation)
18. APC1*/APC2*/APC3*/APC4*/APC5*/APC6*/APC7*/APC8*/APC9*/APC10*/APC11*/APC12/CDH1 (E-Cadherin:APC2:APC1:APC3:APC4:APC5:APC6:APC7:APC8:APC12:APC11:APC10:APC9) [Nucleus] => M phase exit [Nucleus] (APC complex/CDH1(de-phosphorylated)-induce M phase exit:; PMID 11598127)
19. E-Cadherin [Nucleus] + APC1*/APC2*/APC3*/APC4*/APC5*/APC6*/APC7*/APC8*/APC9*/APC10*/APC11*/APC12 (APC1:APC3:APC4:APC5:APC6:APC7:APC12:APC11:APC10:APC2:APC8) [Nucleus] => APC1*/APC2*/APC3*/APC4*/APC5*/APC6*/APC7*/APC8*/APC9*/APC10*/APC11*/APC12/CDH1 (E-Cadherin:APC2:APC1:APC3:APC4:APC5:APC6:APC7:APC8:APC12:APC11:APC10:APC9) [Nucleus] (association)
20. APC1*/APC2*/APC3*/APC4*/APC5*/APC6*/APC7*/APC8*/APC9*/APC10*/APC11*/APC12 (APC1:APC3:APC4:APC5:APC6:APC7:APC12:APC11:APC10:APC2:APC8) [Nucleus] + CDC20 [Nucleus] => APC1*/APC2*/APC3*/APC4*/APC5*/APC6*/APC7*/APC8*/APC9*/APC10*/APC11*/APC12/CDC20 (CDC20:APC2:APC1:APC3:APC4:APC5:APC6:APC7:APC8:APC12:APC11:APC10) [Nucleus] (association)
21. APC1*/APC2*/APC3*/APC4*/APC5*/APC6*/APC7*/APC8*/APC9*/APC10*/APC11*/APC12/CDC20 (CDC20:APC2:APC1:APC3:APC4:APC5:APC6:APC7:APC8:APC12:APC11:APC10) [Nucleus] => APC1*/APC2*/APC3*/APC4*/APC5*/APC6*/APC7*/APC8*/APC9*/APC10*/APC11*/APC12 (APC1:APC3:APC4:APC5:APC6:APC7:APC12:APC11:APC10:APC2:APC8) [Nucleus] + CDC20 [Nucleus] (dissociation)
22. APC1*/APC2*/APC3*/APC4*/APC5*/APC6*/APC7*/APC8*/APC9*/APC10*/APC11*/APC12/CDC20 (CDC20 {phosphorylated}:CyclinA1:APC2:APC10:APC3:APC11:APC4:APC12:APC1:APC7:APC6:APC5:APC8) [Nucleus] => APC1*/APC2*/APC3*/APC4*/APC5*/APC6*/APC7*/APC8*/APC9*/APC10*/APC11*/APC12/CDC20 (CDC20:APC2:APC1:APC3:APC4:APC5:APC6:APC7:APC8:APC12:APC11:APC10) [Nucleus]
23. SCC1*/SMC1*/SMC3/STAG (SCC1:STAG:SMC1:SMC3) [Nucleus] => STAG [Nucleus] + SCC1 [Nucleus] + SMC3 [Nucleus] + SMC1 [Nucleus] (dissociation; requires Separin [Nucleus], APC1*/APC2*/APC3*/APC4*/APC5*/APC6*/APC7*/APC8*/APC9*/APC10*/APC11*/APC12/CDC20 (CDC20 {phosphorylated}:CyclinA1:APC2:APC10:APC3:APC11:APC4:APC12:APC1:APC7:APC6:APC5:APC8) [Nucleus])
24. SCC1 [Nucleus] + STAG [Nucleus] + SMC3 [Nucleus] + SMC1 [Nucleus] => SCC1*/SMC1*/SMC3/STAG (SCC1:STAG:SMC1:SMC3) [Nucleus] (association; requires APC1*/APC2*/APC3*/APC4*/APC5*/APC6*/APC7*/APC8*/APC9*/APC10*/APC11*/APC12/BUB1/BUB3/BUBR1*/CDC20/MAD1/MAD2 (CDC20:MAD2:BUB3:BUBR1 {active}:MAD1 {phosphorylated}:BUB1 {phosphorylated}:APC4:APC7:APC8:APC12:APC5:APC2:APC6:APC3:APC1:APC9:APC10:APC11) [Nucleus])
25. SMC1 [Nucleus] => SMC1 {phosphorylated at S957, phosphorylated at S966} [Nucleus] (catalysed by ATM {phosphorylated at S1981, phosphorylated at S367, phosphorylated at S1893, active} [Nucleus], ATR {phosphorylated, active} [Nucleus])
26. Chromosome [Nucleus] => Chromosome segregation [Nucleus] (inhibited by SCC1*/SMC1*/SMC3/STAG (SCC1:STAG:SMC1:SMC3) [Nucleus]; requires Separin [Nucleus])
27. Chromosome segregation [Nucleus] => M phase exit [Nucleus]
28. SMC1 {phosphorylated at S957, phosphorylated at S966} [Nucleus] + SMC3 {phosphorylated at S1083} [Nucleus] => SMC1 {phosphorylated at S957}:SMC3 {phosphorylated at S1083} [Nucleus] (association)
29. SMC3 [Nucleus] => SMC3 {phosphorylated at S1083} [Nucleus] (catalysed by ATM {phosphorylated at S1981, phosphorylated at S367, phosphorylated at S1893, active} [Nucleus], ATR {phosphorylated, active} [Nucleus])
30. SCC1 [Nucleus] => SCC1 {phosphorylated at PLK1-dep.} [Nucleus] (catalysed by PLK1 {phosphorylated, active} [Nucleus]; PMID 11073952)
31. STAG [Nucleus] => STAG {phosphorylated} [Nucleus] (catalysed by PLK1 {phosphorylated, active} [Nucleus])
32. CDC20 gene [Nucleus] => CDC20 mRNA [Nucleus] (transcription; catalysed by E2F1 [Nucleus])
33. CDC20 mRNA [Nucleus] => CDC20 [Nucleus] (translation)
34. APC1 [Nucleus] + APC2 [Nucleus] + APC3 [Nucleus] + APC4 [Nucleus] + APC5 [Nucleus] + APC6 [Nucleus] + APC7 [Nucleus] + APC8 [Nucleus] + APC10 [Nucleus] + APC11 [Nucleus] + APC12 [Nucleus] => APC1*/APC2*/APC3*/APC4*/APC5*/APC6*/APC7*/APC8*/APC9*/APC10*/APC11*/APC12 (APC1:APC3:APC4:APC5:APC6:APC7:APC12:APC11:APC10:APC2:APC8) [Nucleus] (association)
35. CDC14A [Nucleus] => CDC14A [Nucleus] (possibly catalysed by Menin [Nucleus])

Genes: CDC20, CDH1, CDK2, CCNA1, CDK1, MAD2L1, MAD2L2, ANAPC1, CDC27, ANAPC4, ANAPC5, CDC16, ANAPC7, CDC26, ANAPC11, ANAPC10, ANAPC2, AXIN1, AXIN2, BUB3, BUB1B, MAD1L1, BUB1, CDC23, RAD21, STAG1, STAG2, STAG3, SMC1A, SMC1B, SMC3, CCNB1, CDC14A, ESPL1, MEN1, FBXO5, PLK1, PKMYT1, CDC25B, CDC25C, ATR, ATM, E2F1, PARP3, TNKS

Outcomes and processes: Chromosome, Chromosome segregation, M phase exit, M phase, G1 phase